Calca (MGI:MGI:2151253)
Organism: Mus musculus
Type: Gene Ontology causal activity model

Annotated activities:
- Calca has calcitonin receptor binding; occurs in myometrium; occurs in smooth muscle cell [PMID 9322931]
- Calca acts causally upstream of or within cellular response to nerve growth factor stimulus [PMID 24760869]
- Calca acts causally upstream of or within regulation of heart rate [PMID 11717154]
- Calca acts causally upstream of or within inflammatory response [PMID 7698182]
- Calca acts causally upstream of or within negative regulation of ossification [PMID 12488435, PMID 15537449]
- Calca acts causally upstream of or within nervous system process involved in regulation of systemic arterial blood pressure [PMID 10642343]
- Calca acts causally upstream of or within feeding behavior [PMID 8735980]
- Calca acts causally upstream of or within negative regulation of nervous system process [PMID 11717154]
- Calca acts causally upstream of or within adenylate cyclase-activating G protein-coupled receptor signaling pathway [PMID 8582325]
- Calca acts causally upstream of or within response to pain [PMID 10208559, PMID 11276224]
- Calca acts causally upstream of or within neuropeptide signaling pathway [PMID 7698182]
- Calca acts causally upstream of or within negative regulation of blood pressure [PMID 10642343, PMID 11717154]
- Calca acts causally upstream of or within sperm capacitation [PMID 12704735]
- Calca acts causally upstream of or within artery vasodilation involved in baroreceptor response to increased systemic arterial blood pressure [PMID 11717154]
- Calca acts causally upstream of or within positive regulation of cell adhesion [MGI:MGI:78878]
- Calca acts causally upstream of or within positive regulation of ossification [PMID 15537449]
- Calca acts causally upstream of or within activation of adenylate cyclase activity [PMID 12704735]
- Calca acts causally upstream of or within detection of temperature stimulus involved in sensory perception of pain (occurs in pain receptor cell) [PMID 16118273]
- Calca acts causally upstream of or within response to heat [PMID 11166483, PMID 16118273]
- Calca acts causally upstream of or within negative regulation of smooth muscle contraction [PMID 9322931]
- Calca acts causally upstream of or within intracellular calcium ion homeostasis [PMID 12488435]
- Calca acts causally upstream of or within not regulation of blood pressure [PMID 10532808]
- Calca acts causally upstream of or within not neuromuscular junction development [PMID 10532808]
- Calca has signaling receptor binding; occurs in bone marrow [PMID 8278635]
- Calca has signaling receptor binding [PMID 7955356]
Other statements:
- CALCA gene translation product (mouse) (located in cytoplasm (part of mammary gland epithelium; part of glandular secretory epithelial cell)) [PMID 14765981]
- CALCA gene translation product (mouse) (located in cytoplasm (part of mammary gland epithelium; part of peptide hormone secreting cell)) [PMID 14765981]
- Calca (located in axon (part of limb skin; part of sensory neuron)) [PMID 1317267]
- Calca (located in axon (part of neuron; part of forelimb)) [PMID 8582325]
- Calca (located in axon (part of olfactory epithelium; part of olfactory receptor cell)) [PMID 8261138]
- Calca (located in axon (part of olfactory receptor cell; part of nasal cavity)) [PMID 8261138]
- Calca (located in axon (part of olfactory receptor cell; part of olfactory lobe)) [PMID 8261138]
- Calca (located in axon (part of sensory neuron; part of spinal nerve)) [PMID 7521790]
- Calca (located in axon (part of trachea)) [PMID 21606356]
- Calca (located in cytoplasm (part of neuroendocrine cell; part of lung)) [PMID 9271704]
- Calca (located in cytoplasm (part of neuron; part of lung)) [PMID 9271704]
- Calca (located in cytoplasm (part of spinal component of peripheral nervous system; part of neuron)) [PMID 11551509]
- Calca (located in extracellular region (part of mammary gland)) [PMID 14765981]
- Calca (located in extracellular region) [PMID 11208722]
- Calca (located in extracellular region) [PMID 8735980]
- Calca (located in intracellular anatomical structure (part of dorsal root ganglion; part of neuron)) [PMID 7955356]
- Calca (located in intracellular anatomical structure (part of neuron)) [PMID 12888222]
- Calca (located in neuron projection (part of sensory neuron; part of bladder)) [PMID 11466438]
- Calca (located in neuronal cell body (part of dorsal root ganglion; part of sensory neuron)) [PMID 9838101]
- Calca (located in neuronal cell body (part of sensory neuron; part of spinal cord dorsal horn)) [PMID 9838101]
- Calca (located in terminal bouton (part of CNS neuron (sensu Vertebrata); part of cerebellum)) [PMID 8453761]
- Calca (located in terminal bouton (part of esophagus skeletal muscle; part of motor neuron)) [PMID 9853118]
- Calca (located in terminal bouton (part of neuron; part of extensor digitorum longus)) [PMID 10208559]
- Calca (located in terminal bouton (part of neuron; part of popliteus)) [PMID 10208559]
- Calca (located in terminal bouton (part of neuron; part of soleus)) [PMID 10208559]
- Calca (located in terminal bouton (part of skeletal musculature; part of neuron)) [PMID 10532808]